1-2-sn-glycerol-3-phosphate-C16-C19 (cpd16969) in ModelSEED biochemistry

formula C38H74O8P, charge -1, mass 689.0

BiGG pa160190, pa190190

Formed in:
- H+ + 1-hexadecanoyl-sn-glycerol 3-phosphate + 10methyl stearyoyl-ACP <=> ACP + 1-2-sn-glycerol-3-phosphate-C16-C19 (rxn13425)
- H2O + cdp diacylglycerol (C16:0, C19:0) <=> CMP + H+ + 1-2-sn-glycerol-3-phosphate-C16-C19 (rxn13430)
Consumed in:
- CTP + 1-2-sn-glycerol-3-phosphate-C16-C19 <=> PPi + cdp diacylglycerol (C16:0, C19:0) (rxn13447)